Curated chemical-gene interactions, Comparative Toxicogenomics Database
Organism: Rattus norvegicus

Interactions in context:
- SSR180575 inhibits the reaction [the compound binds to TSPO protein] (PMID 12023539)

Compound: alpidem (MeSH C052036)
